Published model iMA945: Histidine metabolism
Organism: an organism that the file does not name
10 reactions.
The model file names no subsystems; reactions are grouped by the subsystem or pathway that their identifiers have in BiGG, VMH, KEGG or MetaCyc, so a group may be only a fragment of its pathway.

1. phosphoribosylpyrophosphate synthetase (PRPPS), EC 2.7.6.1
   atp + r5p ⇌ amp + h + prpp  (cytoplasm)

2. ATP phosphoribosyltransferase (ATPPRT), EC 2.4.2.17
   atp + prpp → ppi + prbatp  (cytoplasm)

3. phosphoribosyl-ATP pyrophosphatase (PRATPP), EC 3.6.1.31
   h2o + prbatp → h + ppi + prbamp  (cytoplasm)

4. phosphoribosyl-AMP cyclohydrolase (PRAMPC), EC 3.5.4.19
   h2o + prbamp → prfp  (cytoplasm)

5. 1-(5-phosphoribosyl)-5-[(5-phosphoribosylamino)methylideneamino)imidazole-4-carboxamide isomerase (PRMICI), EC 5.3.1.16
   prfp ⇌ prlp  (cytoplasm)

6. Imidazole-glycerol-3-phosphate synthase (IG3PS), EC 2.4.2.-, 4.1.3.-, 4.3.2.
   gln-L + prlp → aicar + eig3p + glu-L + h  (cytoplasm)

7. imidazoleglycerol-phosphate dehydratase (IGPDH), EC 4.2.1.19
   eig3p → h2o + imacp  (cytoplasm)

8. histidinol-phosphate transaminase (HSTPT), EC 2.6.1.9
   glu-L + imacp → akg + hisp  (cytoplasm)

9. histidinol-phosphatase (HISTP), EC 3.1.3.15
   h2o + hisp → histd + pi  (cytoplasm)

10. histidinol dehydrogenase (HISTD), EC 1.1.1.23
   h2o + histd + 2 nad → 3 h + his-L + 2 nadh  (cytoplasm)